Organism: Bos taurus
Type: enzyme
General function: Carbohydrate transport and metabolism
Specific function: Uridine diphosphate-N-acetylglucosamine (UDP-GlcNAc) transporter in the Golgi apparatus. May supply UDP-GlcNAc as substrate for Golgi-resident glycosyltransferases that generate branching of diantennary oligosaccharides (By similarity).

Associated metabolites:
Sucrose; Uridine diphosphate-N-acetylglucosamine

Protein: UDP-N-acetylglucosamine transporter (gene SLC35A3, UniProt Q6YC49, BMDBP02080)